Reaction: 7,7',9,9'-tetra-cis-lycopene (MNXM1094326) + 2 a quinol (MNXM4100) = 9,9'-di-cis-zeta-carotene (MNXM2796) + 2 C15602 (MNXM496895)
Not balanced or not checked.
Compounds:
- 7,7',9,9'-tetra-cis-lycopene (MNXM1094326; chebi:62466), C40H56, charge 0, SMILES CC(C)=CCC/C(C)=C/C=C\C(C)=C/C=C/C(C)=C/C=C/C=C(C)/C=C/C=C(C)\C=C/C=C(\C)CCC=C(C)C
- a quinol (MNXM4100; metacycM:Reduced-Quinones), C6H2O2*4, charge 0, SMILES [*]C1=C([*])C(O)=C([*])C([*])=C1O
- 9,9'-di-cis-zeta-carotene (MNXM2796; chebi:48716), C40H60, charge 0, SMILES CC(C)=CCC/C(C)=C/CC/C(C)=C\C=C\C(C)=C\C=C\C=C(C)\C=C\C=C(\C)CC/C=C(\C)CCC=C(C)C
- C15602 (MNXM496895; seedM:cpd19168)

The same reaction in each source database:
- ModelSEED: 9,9'-Di-cis-zeta-carotene + 2 C15602 = 7,9,7',9'-Tetra-cis-lycopene + 2 p-Hydroquinone

Names: 9,9'-dicis-zeta-carotene:quinone oxidoreductase; R07511; 9,9'-di-cis-zeta-carotene desaturase
EC numbers: 1.3.5.6 (9,9'-di-cis-zeta-carotene desaturase)
Source identifiers: ModelSEED rxn15682
MetaNetX MNXR173523
